Protein: PREX1 (phosphatidylinositol-3,4,5-trisphosphate dependent Rac exchange factor 1)
Organism: Homo sapiens
Source: PhosphoSitePlus regulatory sites
Protein type: GEF; GEF, Rac/Rho
UniProt: Q8TCU6

Modified sites with a known effect (6):
- S313 phosphorylation: RVTGSKKsTKRTKSI | function: activity, induced; activity, inhibited | note: dephosphorylation of serines 313 and 319  negatively regulate GEF activity | PMID 21042280; 27788493
- S319 phosphorylation: KSTKRTKsINGSLYI | function: activity, induced; activity, inhibited | note: dephosphorylation of serines 313 and 319  negatively regulate GEF activity | PMID 21042280; 27788493
- S436 phosphorylation: KDRRRKLsTVPKCFL | domain DEP | function: molecular association, regulation; protein conformation; activity, inhibited | note: regulates PREX1 binding to negatively charged phospholipids;  inhibits GEF activity | PMID 26797121; 32661198
- S605 phosphorylation: DEEMEGTsSKNKQLR | function: activity, induced | PMID 21042280; 27788493
- S1165 phosphorylation: DSGHDTMsYRDSYSE | function: enzymatic activity, inhibited | PMID 22242915
- S1169 phosphorylation: DTMSYRDsYSECNSN | function: activity, induced | process: cell growth, induced | note: increased Rac activity | PMID 21042280; 23899556; 27788493
